A biochemical reaction

[Equation]
dUTP + H2O <=> dUMP + Diphosphate

[Compounds]
- H2O (C00001, H2O)
- Diphosphate (C00013, H4P2O7)
- dUMP (C00365, C9H13N2O8P)
- dUTP (C00460, C9H15N2O14P3)

[Substrate-product pairs]
- dUMP / dUTP (RC00002)

[Pathways]
- Pyrimidine metabolism (map00240)
- Metabolic pathways (map01100)
- Nucleotide metabolism (map01232)

[Modules]
- Pyrimidine deoxyribonucleotide biosynthesis, UDP => dTTP (M00938)

This reaction is dUTP nucleotidohydrolase.
KEGG reaction R02100

[Enzymes]
- dUTP diphosphatase (EC 3.6.1.23)
- (EC 3.6.1.-)

[Orthologs]
- dUTP diphosphatase (dut, DUT, K01520): human DUT; budding yeast DUT1; Arabidopsis DUT1; E. coli dut

[Cross-references]
- RHEA: 10251
